Increase, Regenerative cell proliferation (tubular epithelial cells) leads to Increase, Hyperplasia (renal tubular cells)
Key event relationship 760, AOP-Wiki
Upstream event: Increase, Regenerative cell proliferation (tubular epithelial cells)
Downstream event: Increase, Hyperplasia (renal tubular cells)

Part of:
- Alpha2u-microglobulin cytotoxicity leading to renal tubular adenomas and carcinomas (in male rat) (AOP 105)

Description:
Sustained regenerative proliferation directly leads to renal tubular hyperplasia.